Drug: Corticorelin acetate (USAN)
KEGG drug D03591
Also called: Xerecept (TN)

Properties:
Formula: C208H344N60O63S2
Exact mass: 4754.5000
Mol weight: 4757.46
Type: Peptide
Sequence: SEEPPISLDL TFHLLREVLE MARAEQLAQQ AHSNRKLMEI I-NH2

Efficacy:
Antiedemic, Corticotropin releasing hormone receptor agonist

Targets:
CRHR

Pathways of the targets:
Neuroactive ligand-receptor interaction (hsa04080)

Classification:
Anatomical Therapeutic Chemical (ATC) classification > V VARIOUS > V04 DIAGNOSTIC AGENTS > V04C OTHER DIAGNOSTIC AGENTS > V04CD Tests for pituitary function > V04CD04 Corticorelin
Target-based classification of drugs > G Protein-coupled receptors > Secretin receptor family > Corticotropin-releasing hormone > CRHR

Comment:
corticotropin-releasing hormone (CRH)
Treatment of symptoms associated with peritumoral edema in brain tumor patients
ATC code: V04CD04
Chemical structure group: DG01167
Product (DG01167): D03905<JP>

Cross-references:
CAS: 86784-80-7
PubChem: 17397703
NIKKAJI: J356.746J
